decanoyl-CoA + H2O = decanoate + CoA + H(+)
Rhea reaction RHEA:40059

Left side:
- decanoyl-CoA [decanoyl-CoA(4−)]: CHEBI:61430; formula C31H50N7O17P3S, charge -4; SMILES CCCCCCCCCC(=O)SCCNC(=O)CCNC(=O)[C@H](O)C(C)(C)COP(=O)([O-])OP(=O)([O-])OC[C@H]1O[C@@H](n2cnc3c(N)ncnc32)[C@H](O)[C@@H]1OP(=O)([O-])[O-]
- H2O [water]: CHEBI:15377; formula H2O, charge 0; SMILES O
Right side:
- decanoate: CHEBI:27689; formula C10H19O2, charge -1; SMILES CCCCCCCCCC(=O)[O-]
- CoA [coenzyme A(4−)]: CHEBI:57287; formula C21H32N7O16P3S, charge -4; SMILES CC(C)(COP(=O)([O-])OP(=O)([O-])OC[C@H]1O[C@@H](n2cnc3c(N)ncnc32)[C@H](O)[C@@H]1OP(=O)([O-])[O-])[C@@H](O)C(=O)NCCC(=O)NCCS
- H(+) [hydron]: CHEBI:15378; formula H, charge 1; SMILES [H+]
Reaction SMILES (left to right): CCCCCCCCCC(=O)SCCNC(=O)CCNC(=O)[C@H](O)C(C)(C)COP(=O)([O-])OP(=O)([O-])OC[C@H]1O[C@@H](N2C=NC3=C(N)N=CN=C32)[C@H](O)[C@@H]1OP(=O)([O-])[O-].[H]O[H]>>CCCCCCCCCC(=O)[O-].CC(C)(COP(=O)([O-])OP(=O)([O-])OC[C@H]1O[C@@H](N2C=NC3=C2N=CN=C3N)[C@H](O)[C@@H]1OP(=O)([O-])[O-])[C@@H](O)C(=O)NCCC(=O)NCCS.[H+]
Status: approved, chemically balanced.
Gene Ontology function: GO:0052815 medium-chain fatty acyl-CoA hydrolase activity
Cross-references: MetaCyc RXN-9628
Specific form of: a medium-chain fatty acyl-CoA + H2O = a medium-chain fatty acid + CoA + H(+) (RHEA:68184)

Enzymes curated in Swiss-Prot (41 proteins, 10 organisms):
- Escherichia coli (strain K12): tesA, Thioesterase 1/protease 1/lysophospholipase L1 (P0ADA1; physiological direction left-to-right; experimental; PMID:4554913); yigI, Medium/long-chain acyl-CoA thioesterase YigI (P0ADP2; experimental; PMID:35876515); tesB, Acyl-CoA thioesterase 2 (P0AGG2; physiological direction left-to-right; experimental; PMID:10876240, PMID:1645722, PMID:18702504, PMID:24271180)
- Homo sapiens (Human): ACOT7, Cytosolic acyl coenzyme A thioester hydrolase (O00154; physiological direction left-to-right; by similarity); ACOT8, Acyl-coenzyme A thioesterase 8 (O14734; physiological direction left-to-right; experimental; PMID:10944470, PMID:9153233, PMID:9299485); ACAA2, 3-ketoacyl-CoA thiolase, mitochondrial (P42765; physiological direction left-to-right; experimental; PMID:25478839); ACOT2, Acyl-coenzyme A thioesterase 2, mitochondrial (P49753; physiological direction left-to-right; experimental; PMID:10944470, PMID:16940157); THEM4, Acyl-coenzyme A thioesterase THEM4 (Q5T1C6; physiological direction left-to-right; experimental; PMID:19453107); ACOT1, Acyl-coenzyme A thioesterase 1 (Q86TX2; physiological direction left-to-right; experimental; PMID:16940157); ACOT4, Peroxisomal succinyl-coenzyme A thioesterase (Q8N9L9; physiological direction left-to-right; experimental; PMID:16940157); ACOT13, Acyl-coenzyme A thioesterase 13 (Q9NPJ3; physiological direction left-to-right; experimental; PMID:19170545); OLAH, S-acyl fatty acid synthase thioesterase, medium chain (Q9NV23; physiological direction left-to-right; by similarity); ACOT9, Acyl-coenzyme A thioesterase 9, mitochondrial (Q9Y305; physiological direction left-to-right; by similarity)
- Mus musculus (Mouse): Acot1, Acyl-coenzyme A thioesterase 1 (O55137; physiological direction left-to-right; experimental; PMID:11694534); Acot8, Acyl-coenzyme A thioesterase 8 (P58137; physiological direction left-to-right; experimental; PMID:11673457); Them4, Acyl-coenzyme A thioesterase THEM4 (Q3UUI3; physiological direction left-to-right; by similarity); Acot5, Acyl-coenzyme A thioesterase 5 (Q6Q2Z6; physiological direction left-to-right; experimental; PMID:15007068, PMID:16940157); Acaa2, 3-ketoacyl-CoA thiolase, mitochondrial (Q8BWT1; physiological direction left-to-right; by similarity); Olah, S-acyl fatty acid synthase thioesterase, medium chain (Q8R197; physiological direction left-to-right; by similarity); Acot7, Cytosolic acyl coenzyme A thioester hydrolase (Q91V12; physiological direction left-to-right; by similarity); Acot13, Acyl-coenzyme A thioesterase 13 (Q9CQR4; physiological direction left-to-right; by similarity); Acot3, Acyl-coenzyme A thioesterase 3 (Q9QYR7; physiological direction left-to-right; experimental; PMID:15007068, PMID:16940157); Acot2, Acyl-coenzyme A thioesterase 2, mitochondrial (Q9QYR9; physiological direction left-to-right; by similarity); Acot9, Acyl-coenzyme A thioesterase 9, mitochondrial (Q9R0X4; physiological direction left-to-right; experimental; PMID:23864032)
- Mycobacterium tuberculosis (strain ATCC 25618 / H37Rv): cut6, Carboxylesterase/lipase Culp6 (O53581; physiological direction left-to-right; experimental; PMID:19169353); tesA, Thioesterase TesA (P9WQD5; experimental; PMID:31388991)
- Rattus norvegicus (Rat): Acot2, Acyl-coenzyme A thioesterase 2, mitochondrial (O55171; physiological direction left-to-right; experimental; PMID:7744868); Acot1, Acyl-coenzyme A thioesterase 1 (O88267; physiological direction left-to-right; by similarity); Olah, S-acyl fatty acid synthase thioesterase, medium chain (P08635; physiological direction left-to-right; experimental; PMID:8446599); Acaa2, 3-ketoacyl-CoA thiolase, mitochondrial (P13437; physiological direction left-to-right; by similarity); Them4, Acyl-coenzyme A thioesterase THEM4 (Q566R0; physiological direction left-to-right; by similarity); Acot7, Cytosolic acyl coenzyme A thioester hydrolase (Q64559; physiological direction left-to-right; experimental; PMID:7906114); Acot8, Acyl-coenzyme A thioesterase 8 (Q8VHK0; physiological direction left-to-right; experimental; PMID:11785945)
- Bos taurus (Bovine): THEM4, Acyl-coenzyme A thioesterase THEM4 (A1A4L1; physiological direction left-to-right; by similarity); ACOT9, Acyl-coenzyme A thioesterase 9, mitochondrial (Q3SWX2; physiological direction left-to-right; by similarity); ACAA2, 3-ketoacyl-CoA thiolase, mitochondrial (Q3T0R7; physiological direction left-to-right; by similarity)
- Escherichia coli O157:H7: tesB, Acyl-CoA thioesterase 2 (P0AGG3; physiological direction left-to-right; by similarity)
- Escherichia coli O6:H1 (strain CFT073 / ATCC 700928 / UPEC): tesA, Thioesterase 1/protease 1/lysophospholipase L1 (P0ADA2; physiological direction left-to-right; by similarity)
- Pongo abelii (Sumatran orangutan) (Pongo pygmaeus abelii): ACOT13, Acyl-coenzyme A thioesterase 13 (Q5R833; physiological direction left-to-right; by similarity); ACAA2, 3-ketoacyl-CoA thiolase, mitochondrial (Q5RES5; physiological direction left-to-right; by similarity)
- Xenopus laevis (African clawed frog): them4, Acyl-coenzyme A thioesterase THEM4 (Q6GLK2; physiological direction left-to-right; by similarity)

Literature: PMID:24271180, PMID:16940157, PMID:4554913, PMID:9163348, PMID:7906114, PMID:11785945, PMID:15007068, PMID:19453107, PMID:19169353, PMID:8446599, PMID:11673457
